Pathway figure: Current Advances towards 4-Hydroxybutyrate Containing Polyhydroxyalkanoates Production for Biomedical Applications
Paper: Current Advances towards 4-Hydroxybutyrate Containing Polyhydroxyalkanoates Production for Biomedical Applications. Ruchira Mitra, et al. Molecules. 2021 Dec;26(23):7244. PMC8659255, F3

Caption: Metabolic engineering of Halomonas bluephagenesis TD01 to synthesize P (3HB-co-4HB). When using γ-butyrolactone as 4HB precursor, 4-hydroxybutyric acid is converted to 4HB-CoA by OrfZ. 3HB-CoA is derived from acetyl-CoA under the action of PhaA and PhaB. When using glucose as the sole substrate, it is converted to succinyl-CoA via glycolytic pathway and TCA cycle. OgdA catalyzes the conversion of 2-oxoglutarate to succinyl-CoA which is further converted to succinate semialdehyde by SucD. Deletion of gabD genes prevented the conversion of succinate semialdehyde to succinate. Next, succinate semialdehyde is converted to 4-hydroxybutyric acid by 4HbD. Under the action of PhaC, 3HB-CoA and 4HB-CoA are polymerized to form P(3HB-co-4HB). OgdA, 2-oxoglutarate dehydrogenase; SucD, succinate semialdehyde dehydrogenase; GabD, succinate semialdehyde dehydrogenase; 4HbD, 4-hydroxybutyrate dehydrogenase; OrfZ, CoA transferase; PhaA, β-ketothiolase; PhaB, acetoacetyl-CoA reductase; PhaC, PHA synthase.
